Folate biosynthesis
Source: KEGG, through Pathway Commons. Organism: Homo sapiens.
Linked maps: One carbon pool by folate; Phenylalanine, tyrosine and tryptophan biosynthesis; Purine metabolism
These relations were computed from reaction records, so a cited paper may support only one of the underlying steps.

Binary relations derived from the pathway's reactions:
DHFR catalyses a step that precedes the step catalysed by FPGS [PMID 6504041, 10777604].
FPGS catalyses a step that precedes the step catalysed by DHFR.
GCH1 catalyses a step that precedes the step catalysed by ALPI; PTS [PMID 2500984, 3536512, 7563095, 7663943, 8068008, 8137809 and 3 more].
GGH catalyses a step that precedes the step catalysed by DHFR, FPGS.
MOCS1 catalyses a step that precedes the step catalysed by MOCS2 [PMID 11891227, 12571226, 12732628, 15180982].
PTS catalyses a step that precedes the step catalysed by SPR [PMID 1883349, 3536512, 7563095, 8137809, 8307017, 10531334 and 2 more].
SPR catalyses a step that precedes the step catalysed by QDPR [PMID 7317032, 8304110].
Each of 5,6,7,8-Tetrahydro-biopterin, (6R)-L-erythro-6,7-dihydrobiopterin is consumed under control of QDPR.
Each of H2O, GTP is consumed under control of GCH1, MOCS1.
L-Tetrahydro-folic acid is consumed under control of DHFR, FPGS.
Each of 7,8-Dihydro-pteroic acid, L-glutamic acid, 5,6,7,8-tetrahydrofolyl-L-glutamic acid is consumed under control of FPGS.
dihydrofolic acid is consumed under control of DHFR.
6-lactoyl-5,6,7,8-tetrahydropterin is consumed under control of SPR [PMID 8304110].
dyspropterin is consumed under control of SPR [PMID 1883349, 10727395, 14729142].
7,8-dihydroneopterin 3'-triphosphate is consumed under control of ALPI, PTS.
folic acid is consumed under control of DHFR [PMID 2248959, 6323448].
Each of formamidopyrimidine nucleoside triphosphate, 2,5-diamino-6-ribosylamino-4(3H)pyrimidinone 5'-triphosphate is consumed under control of GCH1.
tetrahydrofolyl-poly(glutamic acid) macromolecule is consumed under control of GGH.
Each of precursor Z hydrate, Sulfur donor is consumed under control of MOCS2.
5,6,7,8-Tetrahydro-biopterin is used to produce (6R)-L-erythro-6,7-dihydrobiopterin.
Each of H2O, GTP is used to produce formamidopyrimidine nucleoside triphosphate, precursor Z hydrate.
L-Tetrahydro-folic acid is used to produce 5,6,7,8-tetrahydrofolyl-L-glutamic acid, dihydrofolic acid, folic acid.
Each of 7,8-Dihydro-pteroic acid, folic acid is used to produce dihydrofolic acid.
dihydrofolic acid is used to produce L-Tetrahydro-folic acid, folic acid.
L-glutamic acid is used to produce 5,6,7,8-tetrahydrofolyl-L-glutamic acid, dihydrofolic acid.
Each of 6-lactoyl-5,6,7,8-tetrahydropterin, (6R)-L-erythro-6,7-dihydrobiopterin is used to produce 5,6,7,8-Tetrahydro-biopterin.
dyspropterin is used to produce 6-lactoyl-5,6,7,8-tetrahydropterin [PMID 1883349, 2511841].
7,8-dihydroneopterin 3'-triphosphate is used to produce 7,8-dihydroneopterin, Triphosphate, dyspropterin.
5,6,7,8-tetrahydrofolyl-L-glutamic acid is used to produce ATP, L-Tetrahydro-folic acid, L-glutamic acid.
formamidopyrimidine nucleoside triphosphate is used to produce formic acid; 2,5-diamino-6-ribosylamino-4(3H)pyrimidinone 5'-triphosphate [PMID 10727395].
tetrahydrofolyl-poly(glutamic acid) macromolecule is used to produce L-Tetrahydro-folic acid, L-glutamic acid.
Each of precursor Z hydrate, Sulfur donor is used to produce molybdopterin.
ALPI controls production of 7,8-dihydroneopterin.
DHFR controls production of L-Tetrahydro-folic acid, dihydrofolic acid; folic acid [PMID 21310277].
FPGS controls production of 5,6,7,8-tetrahydrofolyl-L-glutamic acid, L-Tetrahydro-folic acid, L-glutamic acid, dihydrofolic acid.
GCH1 controls production of 2,5-diamino-6-ribosylamino-4(3H)pyrimidinone 5'-triphosphate, 7,8-dihydroneopterin 3'-triphosphate, formamidopyrimidine nucleoside triphosphate, formic acid.
GGH controls production of L-Tetrahydro-folic acid, L-glutamic acid.
MOCS1 controls production of precursor Z hydrate.
MOCS2 controls production of molybdopterin.
PTS controls production of Triphosphate; dyspropterin [PMID 3536512, 7563095, 8137809, 8307017, 10531334, 10727395].
QDPR controls production of 5,6,7,8-Tetrahydro-biopterin; (6R)-L-erythro-6,7-dihydrobiopterin [PMID 7317032].
SPR controls production of 5,6,7,8-Tetrahydro-biopterin, 6-lactoyl-5,6,7,8-tetrahydropterin.
H2O reacts with GTP.
Each of L-Tetrahydro-folic acid, 7,8-Dihydro-pteroic acid reacts with L-glutamic acid.
Each of ADP, phosphoric acid reacts with 5,6,7,8-tetrahydrofolyl-L-glutamic acid.
precursor Z hydrate reacts with Sulfur donor.

Genes (10): ALPI, DHFR, FPGS, GCH1, GGH, MOCS1, MOCS2, PTS, QDPR, SPR
Small molecules (25): (6R)-L-erythro-6,7-dihydrobiopterin; 2,5-diamino-6-ribosylamino-4(3H)pyrimidinone 5'-triphosphate; 5,6,7,8-Tetrahydro-biopterin; 5,6,7,8-tetrahydrofolyl-L-glutamic acid; 6-lactoyl-5,6,7,8-tetrahydropterin; 7,8-Dihydro-pteroic acid; 7,8-dihydroneopterin; 7,8-dihydroneopterin 3'-triphosphate; ADP; ATP; GTP; H2O; L-Tetrahydro-folic acid; L-glutamic acid; Sulfur donor; Triphosphate; dihydrofolic acid; dyspropterin; folic acid; formamidopyrimidine nucleoside triphosphate; formic acid; molybdopterin; phosphoric acid; precursor Z hydrate; tetrahydrofolyl-poly(glutamic acid) macromolecule